# SLC9A1
Organism: Homo sapiens
Protein name: Sodium/hydrogen exchanger 1

Ligands in cell-cell communication lists:
1. EZR (Ezrin): listed by NicheNet v2
2. MSN (Moesin): listed by NicheNet v2
3. Paclitaxel: listed by MetaLinksDB; metabolite inhibition; score 726